Advanced summary of signaling pathways and regulatory mechanisms in osteoporosis
Mitochondrial homeostasis in bone aging: Unraveling dysfunctional pathways and developing precision therapies. Yu Zhang, et al. Fundam Res. 2026 May;6(3). PMC13247487, F8

Advanced summary of signaling pathways and regulatory mechanisms in osteoporosis. The regulatory mechanism of osteoporosis is relatively complex, and representative substances of different signaling pathways have been identified. The signaling molecule AMPK can mediate or directly act on mitochondria while also inhibiting the activity of mTOR. HIF-1α-BNIP3 can also participate in the regulation of osteoporosis, and the intracellular protein PGC-1α can inhibit the activity of BNIP3, thereby participating in the regulation of osteoporosis. In addition, the SIRT family of proteins plays an important role. SIRT6 acts directly on mitochondria, and SIRT3 works by regulating the PINK1/parkin signaling pathway

Candidate Homo sapiens genes, from OCR of the figure and alias matching: HT, SIRT6, SIRT3, BNIP3, MTOR
